Data on one enzyme class from the literature (BRENDA) (part 1 of 2)
Reaction: 3 S-adenosyl-L-methionine + = 3 S-adenosyl-L-homocysteine +

Yeates, T.O. Structures of SET domain proteins: protein lysine methyltransferases make their mark (2002), Cell, 111, 5-7.
Organisms: Homo sapiens
Reaction and mechanism: S-adenosyl-L-methionine + histone L-lysine = S-adenosyl-L-homocysteine + histone N6-methyl-L-lysine (enzyme is encoded on genes containing the SET-domain sequence, substrate specificity is connected to SET sequence); S-adenosyl-L-methionine + histone L-lysine = S-adenosyl-L-homocysteine + histone N6-methyl-L-lysine (SET structure)
Natural substrates and products: S-adenosyl-L-methionine + histone L-lysine -> S-adenosyl-L-homocysteine + histone N6-methyl-L-lysine

Lee, J.H.; Skalnik, D.G. CpG-binding protein (CXXC finger protein 1) is a component of the mammalian Set1 histone H3-Lys4 methyltransferase complex, the analogue of the yeast Set1/COMPASS complex (2005), J. Biol. Chem., 280, 41725-41731.
Organisms: Homo sapiens, Mus musculus
Substrates and products: Set1/CXXC finger protein 1 complex transfers tritiated methyl groups onto both purified core histones and recombinant histone H3, fails to catalyze methylation of histone H4, specificity for histone H3-Lys4 methylation [Homo sapiens]
Inhibitors (-): CXXC finger protein 1 (restricts the activity of the Set1 histone methyltransferase complex) [Mus musculus]
Localisation: nucleus (GFP-Set1 fusion protein in nuclear speckles that are largely excluded from DAPI-bright regions, thus euchromatin localization, FLAG-CXXC finger protein 1 and GFP-Set1 colocalize to sub-nuclear regions that are distinct from regions of DAPIbright heterochromatin) [Homo sapiens]
Source tissue: embryonic stem cell (lacking CXXC finger protein 1, cells show elevated levels of methylated histone H3-Lys4 and reduced levels of methylated histone H3-Lys9) [Mus musculus]; HEK-293 cell [Homo sapiens]
Molecular weight: 450000 Da (Western analysis of Set1/CXXC finger protein 1 complex) [Homo sapiens]
Cloning: into the pEGFP-C2 vector [Homo sapiens]

Raman, S.B.; Nguyen, M.H.; Zhang, Z.; Cheng, S.; Jia, H.Y.; Weisner, N.; Iczkowski, K.; Clancy, C.J. Candida albicans SET1 encodes a histone 3 lysine 4 methyltransferase that contributes to the pathogenesis of invasive candidiasis (2006), Mol. Microbiol., 60, 697-709.
Organisms: Candida albicans, Candida albicans CAI12, Saccharomyces cerevisiae
Substrates and products: S-adenosyl-L-methionine + histone H3(K4) -> ? [Saccharomyces cerevisiae, Candida albicans, Candida albicans CAI12]
Variants: HMT activity of set1 null mutant strain is significantly reduced compared with the wild-type strain [Saccharomyces cerevisiae]; set1 null mutant, heterozygous mutant, and reinsertion strains, HMT activity of the set1 null mutant strain is significantly reduced compared with strain CAI12, heterozygous mutant and reinsertion strains, disruption of SET1 results in complete loss of methylation of histone 3 at lysine residue 4, hyperfilamentous growth under embedded conditions, less negative cell surface charges and diminished adherence to epithelial cells, effects reversed upon gene reinsertion at a disrupted locus [Candida albicans]
Purification: recombinant C-terminal SET domain and the unique N-terminal fragment of Set1p [Candida albicans]
Application: medicine (SET1 regulates multiple processes important to the pathogenesis of candidiasis, antibody responses against a unique N-terminal fragment of Candida albicans Set1p distinguish patients with candidiasis from controls without disease, the Set1p N-terminal fragment does not exhibit significant homology to eukaryotic or microbial proteins, and might represent a novel therapeutic, preventive or diagnostic target) [Candida albicans]

Kim, T.; Buratowski, S. Dimethylation of H3K4 by Set1 recruits the Set3 histone deacetylase complex to 5' transcribed regions (2009), Cell, 137, 259-272.
Organisms: Saccharomyces cerevisiae
Substrates and products: S-adenosyl-L-methionine + histone H3(K4) -> ? (histone H3(K4) dimethylation by Set1 leads to reduced histone acetylation levels near 5' ends of genes)
Localisation: nucleosome
Purification: tandem affinity purification

Wu, X.; Hua, X. Menin, histone H3 methyltransferases, and regulation of cell proliferation: current knowledge and perspective (2008), Curr. Mol. Med., 8, 805-815.
Organisms: Drosophila melanogaster, Homo sapiens
Substrates and products: S-adenosyl-L-methionine + histone H3(K4) -> ? (menin appears to be essential for MLL-mediated histone H3(K4) methylation) [Drosophila melanogaster]; S-adenosyl-L-methionine + histone H3(K79) -> ? [Homo sapiens]

Butler, J.S.; Lee, J.H.; Skalnik, D.G. CFP1 interacts with DNMT1 independently of association with the Setd1 histone H3K4 methyltransferase complexes (2008), DNA Cell Biol., 27, 533-543.
Organisms: Homo sapiens
Substrates and products: CXXC finger protein 1 is a component of the Setd1A and Setd1B histone H3K4 methyltransferase complex; S-adenosyl-L-methionine + histone H3(K4) -> ?
Localisation: nucleus
Source tissue: HEK-293 cell

Halbach, A.; Zhang, H.; Wengi, A.; Jablonska, Z.; Gruber, I.M.; Halbeisen, R.E.; Dehe, P.M.; Kemmeren, P.; Holstege, F.; Geli, V.; Gerber, A.P.; Dichtl, B. Cotranslational assembly of the yeast SET1C histone methyltransferase complex (2009), EMBO J., 28, 2959-2970.
Organisms: Saccharomyces cerevisiae
Natural substrates and products: SET1 mRNA is associated with a SET1C sub-complex
Substrates and products: S-adenosyl-L-methionine + histone 3(K4) -> ?
Localisation: nucleus

Xu, Z.; Gong, Q.; Xia, B.; Groves, B.; Zimmermann, M.; Mugler, C.; Mu, D.; Matsumoto, B.; Seaman, M.; Ma, D. A role of histone H3 lysine 4 methyltransferase components in endosomal trafficking (2009), J. Cell Biol., 186, 343-353.
Organisms: Rattus norvegicus
Substrates and products: S-adenosyl-L-methionine + histone H3(K4) -> ?
Function: physiological function (Dpy-30 functions in the endosome to trans-Golgi network transport of cation-independent mannose 6-phosphate receptor, its knockdown results in the enrichment of internalized cation-independent mannose 6-phosphate receptor and recycling endosomes near cell protrusions. Dpy-30 and probably histone H3 lysine 4 methyltransferase play a role in the endosomal transport of specific cargo proteins)
Localisation: endosome (Dpy-30 functions in the endosome to trans-Golgi network transport of cation-independent mannose 6-phosphate receptor); nucleus
Cloning: expressed in Escherichia coli

Kim, D.H.; Lee, J.; Lee, B.; Lee, J.W. ASCOM controls farnesoid X receptor transactivation through its associated histone H3 lysine 4 methyltransferase activity (2009), Mol. Endocrinol., 23, 1556-1562.
Organisms: Mus musculus
Substrates and products: S-adenosyl-L-methionine + histone H3(K4) -> ? (trimethylation of histone H3(K4))
Function: physiological function (MLL3 and MLL4 function redundantly with farnesoid X receptor transactivation)
Cloning: expressed HEK-293 cells

Lee, J.; Kim, D.H.; Lee, S.; Yang, Q.H.; Lee, D.K.; Lee, S.K.; Roeder, R.G.; Lee, J.W. A tumor suppressive coactivator complex of p53 containing ASC-2 and histone H3-lysine-4 methyltransferase MLL3 or its paralogue MLL4 (2009), Proc. Natl. Acad. Sci. USA, 106, 8513-8518.
Organisms: Mus musculus
Substrates and products: S-adenosyl-L-methionine + histone H3(K4) -> ? (ASCOM-MLL3 and ASCOM-MLL4 function as redundant but crucial histone H3(K4)-trimethylating coactivator complexes for p53)
Function: malfunction (targeted inactivation of MLL3 H3K4 methyltransferase activity in the mouse causes ureter epithelial tumors, about 50% of MLL-deficient mice display unusual hyperproliferation and tumors in the innermost layer of ureter cells located close to the renal pelvis)

Mihola, O.; Trachtulec, Z.; Vlcek, C.; Schimenti, J.; Forejt, J. A mouse speciation gene encodes a meiotic histone H3 methyltransferase (2009), Science, 323, 373-375.
Organisms: Mus musculus
Substrates and products: S-adenosyl-L-methionine + histone H3(K4) -> ?
Function: malfunction (Prdm9-null mice show arrest of spermatogenesis and oogenesis at pachynema, impairment of double-strand break repair, chromosome asynapsis, and disrupted sex-body formation)
Source tissue: ovary; testis

Ardehali, M.B.; Mei, A.; Zobeck, K.L.; Caron, M.; Lis, J.T.; Kusch, T. Drosophila Set1 is the major histone H3 lysine 4 trimethyltransferase with role in transcription (2011), EMBO J., 30, 2817-2828.
Organisms: Drosophila melanogaster
Substrates and products: S-adenosyl-L-methionine + histone H3(K4) -> ? (H3K4 methyltransferase dSet1 is predominantly responsible for histone H3(K4) trimethylation)
Function: physiological function (Drosophila Set1 is the major histone H3 lysine 4 trimethyltransferase with role in transcription. dSet1-dependent histone H3 lysine 4 trimethylation is responsible for the generation of a chromatin structure at active promoters that ensures optimal polymerase II release into productive elongation)
Subunits: x * 632800, all dSet1-complex subunits, calculated from amino acid sequence; x * 670000, all dSet1-complex subunits, SDS-PAGE
Molecular weight: 632800 Da (x * 632800, all dSet1-complex subunits, calculated from amino acid sequence); 670000 Da (x * 670000, all dSet1-complex subunits, SDS-PAGE)
Cloning: expressed in S2 cells

Hallson, G.; Hollebakken, R.E.; Li, T.; Syrzycka, M.; Kim, I.; Cotsworth, S.; Fitzpatrick, K.A.; Sinclair, D.A.; Honda, B.M. dSet1 is the main H3K4 di- and tri-methyltransferase throughout Drosophila development (2012), Genetics, 190, 91-100.
Organisms: Drosophila melanogaster
Substrates and products: S-adenosyl-L-methionine + histone H3(K4) -> ?
Function: malfunction (histone H3(K4) di- and trimethylations are significantly reduced in dSet1 mutants during late larval und post-larval stages); physiological function (dSet1 is the main histone H3(K4) di- and tri-methyltransferase throughout Drosophila development. dSet1 interacts with members of a putative Drosophila COMPASS (complex of proteins associated with Set1) which is functionally required for histone H3(K4) methylation)
Source tissue: larva

Mersman, D.P.; Du, H.N.; Fingerman, I.M.; South, P.F.; Briggs, S.D. Charge-based interaction conserved within histone H3 lysine 4 (H3K4) methyltransferase complexes is needed for protein stability, histone methylation, and gene expression (2012), J. Biol. Chem., 287, 2652-2665.
Organisms: Saccharomyces cerevisiae
Substrates and products: S-adenosyl-L-methionine + histone H3(K4) -> ?
Variants: the removal of the WD40 domain-containing subunits Swd1 and Swd3 of the complex of proteins associated with Set1, which contribute to the stability of Set1, leads to a loss of Set1 protein and consequently a complete loss of histone H3(K4) methylation
Stability: proteins Swd1 and Swd3 do not impact the transcriptional levels of SET1 but are important to mediate proper Set1 protein levels or stability likely by directly interacting with Set1. Acidic and basic patch interaction between Set1 and Swd1 is essential for proper Set1 protein levels

Valencia-Morales, M.D.; Camas-Reyes, J.A.; Cabrera-Ponce, J.L.; Alvarez-Venegas, R. The Arabidopsis thaliana SET-domain-containing protein ASHH1/SDG26 interacts with itself and with distinct histone lysine methyltransferases (2012), J. Plant Res., 125, 679-692.
Organisms: Arabidopsis thaliana
Substrates and products: S-adenosyl-L-methionine + histone H3(K4) -> ?
Function: physiological function (trxG complexes in Arabidopsis thaliana involve different sets of histone lysine methyltransferases that are engaged in multiple developmental processes)

Cho, Y.W.; Hong, S.; Ge, K. Affinity purification of MLL3/MLL4 histone H3K4 methyltransferase complex (2012), Methods Mol. Biol., 809, 465-472.
Organisms: Homo sapiens
Substrates and products: S-adenosyl-L-methionine + histone H3(K4) -> ?
Source tissue: HeLa cell
Purification: anti-FLAG antibody immunoprecipitation

Raduwan, H.; Isola, A.L.; Belden, W.J. Methylation of histone H3 on lysine 4 by the lysine methyltransferase SET1 protein is needed for normal clock gene expression (2013), J. Biol. Chem., 288, 8380-8390.
Organisms: Neurospora crassa
Function: physiological function (expression of the clock gene frequencey (frq) is altered in strains lacking isoform SEt1 under both circadian- and light-regulated gene expression. SET1 is required for DNA methylation in the frq promoter)

Kim, J.D.; Kim, E.; Koun, S.; Ham, H.J.; Rhee, M.; Kim, M.J.; Huh, T.L. Proper activity of histone H3 lysine 4 (H3K4) methyltransferase is required for morphogenesis during zebrafish cardiogenesis (2015), Mol. Cells, 38, 580-586.
Organisms: Danio rerio
Function: physiological function (knock-down of either histone H3 lysine methyltransferase Smyd3 or SetD7 genes leads to severe defects in cardiac morphogenesis without altering the expression pattern of heart markers, including cmlc2, vmhc, and amhc. Double knock-down of both Smyd3 and SetD7 causes synergistic defects in heart development. Overexpression of these genes also causes the heart morphogenesis defect in zebrafish)
Source tissue: heart (high expression within developing heart)

Ortega-Molina, A.; Boss, I.W.; Canela, A.; Pan, H.; Jiang, Y.; Zhao, C.; Jiang, M.; Hu, D.; Agirre, X.; Niesvizky, I.; Lee, J.E.; Chen, H.T.; Ennishi, D.; Scott, D.W.; Mottok, A.; Hother, C.; Liu, S.; Cao, X.J.; Tam, W.; Shaknovich, R.; Garcia, B.A.; Gascoyne, R.D.; Ge, K.; Shilatifard, A.; Elemento, O.; Nussenzweig, A.; Melnick, A.M.; Wendel, H.G. The histone lysine methyltransferase KMT2D sustains a gene expression program that represses B cell lymphoma development (2015), Nat. Med., 21, 1199-1208.
Organisms: Mus musculus
Substrates and products: S-adenosyl-L-methionine + histone H3(K4) -> S-adenosyl-L-homocysteine + N-methylated histone H3(K4)
Function: physiological function (isoform KMT2D functions as a bona fide tumor suppressor and its genetic ablation in B cells promotes lymphoma development in mice. KMT2D deficiency also delays germinal center involution and impedes B cell differentiation and class switch recombination. KMT2D affects methylation of lysine 4 on histone H3 (H3K4) and expression of a set of genes, including those in the CD40, JAK-STAT, Toll-like receptor and B cell receptor signaling pathways. Other KMT2D target genes include frequently mutated tumor suppressor genes such as TNFAIP3, SOCS3 and TNFRSF14)

Kusch, T.; Mei, A.; Nguyen, C. Histone H3 lysine 4 trimethylation regulates cotranscriptional H2A variant exchange by Tip60 complexes to maximize gene expression (2014), Proc. Natl. Acad. Sci. USA, 111, 4850-4855.
Organisms: Drosophila melanogaster
Substrates and products: S-adenosyl-L-methionine + histone H3(K4) -> S-adenosyl-L-homocysteine + N-methylated histone H3(K4)
Function: physiological function (histone H3 lysine 4 trimethylation by isoform Set1 regulates both the acetylated histone variant H2A.Z/v exchange and histone acetyltransferase activities of Tip60 complexes to ensure that nucleosome destabilization at promoters only occurs during transcription)

Yang, W.; Ernst, P. Distinct functions of H3K4 methyltransferases in normal and malignant hematopoiesis (2017), Curr. Opin. Hematol., 24, 322-328 .
Organisms: Mus musculus
Natural substrates and products: 3 S-adenosyl-L-methionine + a [histone H3]-L-lysine4 -> 3 S-adenosyl-L-homocysteine + a [histone H3]-N6,N6,N6-trimethyl-L-lysine4 (overall reaction)
Function: malfunction (Mll1 knockout is embryonic lethal and affects development of the hematopoietic system. Germ-line deletions of Mll2 result in delayed development early in embryogenesis, neural tube defects and widespread apoptosis. Knockdown of Mll3 or knockout of Mll4 in hematopoietic stem/multipotent progenitor cells (HSPCs) results in impaired differentiation of HSPCs and increased HSPC numbers. Erythroid-specific Setd1a deletion partially blocked erythropoiesis, resulting in mild anemia); physiological function (MLL3 and MLL4 act as tumor supressors in leukemia)

Schibler, A.; Koutelou, E.; Tomida, J.; Wilson-Pham, M.; Wang, L.; Lu, Y.; Cabrera, A.P.; Chosed, R.J.; Li, W.; Li, B.; Shi, X.; Wood, R.D.; Dent, S.Y. Histone H3K4 methylation regulates deactivation of the spindle assembly checkpoint through direct binding of Mad2 (2016), Genes Dev., 30, 1187-1197 .
Organisms: Saccharomyces cerevisiae, Saccharomyces cerevisiae BY4741
Natural substrates and products: 3 S-adenosyl-L-methionine + a [histone H3]-L-lysine4 -> 3 S-adenosyl-L-homocysteine + a [histone H3]-N6,N6,N6-trimethyl-L-lysine4 (overall reaction) [Saccharomyces cerevisiae, Saccharomyces cerevisiae BY4741]; S-adenosyl-L-methionine + a [histone H3]-L-lysine4 -> S-adenosyl-L-homocysteine + a [histone H3]-N6-methyl-L-lysine4 [Saccharomyces cerevisiae, Saccharomyces cerevisiae BY4741]; S-adenosyl-L-methionine + a [histone H3]-N6,N6-dimethyl-L-lysine4 -> S-adenosyl-L-homocysteine + a [histone H3]-N6,N6,N6-trimethyl-L-lysine4 [Saccharomyces cerevisiae, Saccharomyces cerevisiae BY4741]; S-adenosyl-L-methionine + a [histone H3]-N6-methyl-L-lysine4 -> S-adenosyl-L-homocysteine + a [histone H3]-N6,N6-dimethyl-L-lysine4 [Saccharomyces cerevisiae, Saccharomyces cerevisiae BY4741]
Function: malfunction (enzyme loss induces benomyl resistance. Enzyme mutants display a thick mitotic spindle and a defect in the release of the spindle assembly checkpoint) [Saccharomyces cerevisiae]; physiological function (the enzyme's catalytic activity is required for a normal response to microtubule depolymerization) [Saccharomyces cerevisiae]
Variants: G951S (the mutation displays benomyl resistance equivalent to that caused by enzyme deletion. The mutation affects Mad2 localization in dividing cells) [Saccharomyces cerevisiae]
Cloning: expressed in Escherichia coli Rosetta 2 cells [Saccharomyces cerevisiae]
Purification: glutathione Sepharose 4B column chromatography and Superdex S200 gel filtration [Saccharomyces cerevisiae]

Blazer, L.L.; Lima-Fernandes, E.; Gibson, E.; Eram, M.S.; Loppnau, P.; Arrowsmith, C.H.; Schapira, M.; Vedadi, M. PR domain-containing protein 7 (PRDM7) is a histone 3 lysine 4 trimethyltransferase (2016), J. Biol. Chem., 291, 13509-13519 .
Organisms: Homo sapiens
Natural substrates and products: 3 S-adenosyl-L-methionine + a [histone H3]-L-lysine4 -> 3 S-adenosyl-L-homocysteine + a [histone H3]-N6,N6,N6-trimethyl-L-lysine4 (overall reaction); S-adenosyl-L-methionine + a [histone H3]-L-lysine4 -> S-adenosyl-L-homocysteine + a [histone H3]-N6-methyl-L-lysine4; S-adenosyl-L-methionine + a [histone H3]-N6,N6-dimethyl-L-lysine4 -> S-adenosyl-L-homocysteine + a [histone H3]-N6,N6,N6-trimethyl-L-lysine4; S-adenosyl-L-methionine + a [histone H3]-N6-methyl-L-lysine4 -> S-adenosyl-L-homocysteine + a [histone H3]-N6,N6-dimethyl-L-lysine4
Substrates and products: no activity with ARTAQTARKSTGGKAPRKQLATKAA-GK-biotin, ATKAARKSAPATGGVKKPHRYRPG-GK-biotin, ATKAARKSAPATGGV(Kme1)KPHRYRPGGK-biotin, and ATKAARKSAPATGGV(Kme2)KPHRYRPG-GK-biotin; S-adenosyl-L-methionine + ART(Kme1)QTARKSTGGKAPRKQLATKAA-GK-biotin -> S-adenosyl-L-homocysteine + ART(Kme2)QTARKSTGGKAPRKQLATKAA-GK-biotin; S-adenosyl-L-methionine + ART(Kme2)QTARKSTGGKAPRKQLATKAA-GK-biotin -> S-adenosyl-L-homocysteine + ART(Kme3)QTARKSTGGKAPRKQLATKAA-GK-biotin (highest activity); S-adenosyl-L-methionine + ARTKQTARKSTGGKAPRKQLATKAA-GK-biotin -> S-adenosyl-L-homocysteine + ART(Kme1)QTARKSTGGKAPRKQLATKAA-GK-biotin
KM: 0.00017 mM for ARTKQTARKSTGGKAPRKQLATKAA-GK-biotin (mutant enzyme S357Y, at pH 9.0 and 23°C); 0.0002 mM for ART(Kme1)QTARKSTGGKAPRKQLATKAA-GK-biotin (mutant enzyme S289N, at pH 9.0 and 23°C); 0.00026 mM for ART(Kme2)QTARKSTGGKAPRKQLATKAA-GK-biotin (mutant enzyme S357Y, at pH 9.0 and 23°C); 0.0003 mM for ART(Kme1)QTARKSTGGKAPRKQLATKAA-GK-biotin (mutant enzyme S357Y, at pH 9.0 and 23°C); 0.0004 mM for ARTKQTARKSTGGKAPRKQLATKAA-GK-biotin (mutant enzyme S289N, at pH 9.0 and 23°C); 0.0004 mM for ARTKQTARKSTGGKAPRKQLATKAA-GK-biotin (mutant enzyme S312W, at pH 9.0 and 23°C); 0.0007 mM for ART(Kme1)QTARKSTGGKAPRKQLATKAA-GK-biotin (wild type enzyme, at pH 9.0 and 23°C); 0.0008 mM for ARTKQTARKSTGGKAPRKQLATKAA-GK-biotin (wild type enzyme, at pH 9.0 and 23°C); 0.001 mM for ART(Kme1)QTARKSTGGKAPRKQLATKAA-GK-biotin (mutant enzyme S312W, at pH 9.0 and 23°C); 0.0017 mM for ARTKQTARKSTGGKAPRKQLATKAA-GK-biotin (mutant enzyme S289N/S312W/S357Y, at pH 9.0 and 23°C); 0.002 mM for ART(Kme1)QTARKSTGGKAPRKQLATKAA-GK-biotin (mutant enzyme S289N/S312W/S357Y, at pH 9.0 and 23°C); 0.002 mM for ART(Kme2)QTARKSTGGKAPRKQLATKAA-GK-biotin (mutant enzyme S312W, at pH 9.0 and 23°C); 0.0033 mM for ART(Kme2)QTARKSTGGKAPRKQLATKAA-GK-biotin (mutant enzyme S289N/S312W/S357Y, at pH 9.0 and 23°C); 0.0035 mM for ART(Kme2)QTARKSTGGKAPRKQLATKAA-GK-biotin (wild type enzyme, at pH 9.0 and 23°C); 0.004 mM for ART(Kme2)QTARKSTGGKAPRKQLATKAA-GK-biotin (mutant enzyme S289N, at pH 9.0 and 23°C); 0.014 mM for S-adenosyl-L-methionine (mutant enzyme S357Y, at pH 9.0 and 23°C); 0.025 mM for S-adenosyl-L-methionine (mutant enzyme S289N/S312W/S357Y, at pH 9.0 and 23°C); 0.056 mM for S-adenosyl-L-methionine (mutant enzyme S312W, at pH 9.0 and 23°C); 0.2 mM for S-adenosyl-L-methionine (mutant enzyme S289N, at pH 9.0 and 23°C); 0.9 mM for S-adenosyl-L-methionine (wild type enzyme, at pH 9.0 and 23°C)
kcat: 0.0022 s-1 for ART(Kme1)QTARKSTGGKAPRKQLATKAA-GK-biotin (wild type enzyme, at pH 9.0 and 23°C); 0.0025 s-1 for ARTKQTARKSTGGKAPRKQLATKAA-GK-biotin (wild type enzyme, at pH 9.0 and 23°C); 0.0031 s-1 for ARTKQTARKSTGGKAPRKQLATKAA-GK-biotin (mutant enzyme S289N, at pH 9.0 and 23°C); 0.0036 s-1 for ART(Kme1)QTARKSTGGKAPRKQLATKAA-GK-biotin (mutant enzyme S289N, at pH 9.0 and 23°C); 0.0139 s-1 for ARTKQTARKSTGGKAPRKQLATKAA-GK-biotin (mutant enzyme S312W, at pH 9.0 and 23°C); 0.0167 s-1 for ART(Kme2)QTARKSTGGKAPRKQLATKAA-GK-biotin (mutant enzyme S312W, at pH 9.0 and 23°C); 0.0186 s-1 for S-adenosyl-L-methionine (mutant enzyme S312W, at pH 9.0 and 23°C); 0.0194 s-1 for S-adenosyl-L-methionine (mutant enzyme S289N, at pH 9.0 and 23°C); 0.021 s-1 for ART(Kme2)QTARKSTGGKAPRKQLATKAA-GK-biotin (mutant enzyme S289N, at pH 9.0 and 23°C); 0.0333 s-1 for ART(Kme1)QTARKSTGGKAPRKQLATKAA-GK-biotin (mutant enzyme S312W, at pH 9.0 and 23°C); 0.053 s-1 for S-adenosyl-L-methionine (wild type enzyme, at pH 9.0 and 23°C); 0.053 s-1 for ART(Kme2)QTARKSTGGKAPRKQLATKAA-GK-biotin (wild type enzyme, at pH 9.0 and 23°C); 3.056 s-1 for S-adenosyl-L-methionine (mutant enzyme S289N/S312W/S357Y, at pH 9.0 and 23°C); 4.167 s-1 for ART(Kme2)QTARKSTGGKAPRKQLATKAA-GK-biotin (mutant enzyme S289N/S312W/S357Y, at pH 9.0 and 23°C); 4.806 s-1 for ARTKQTARKSTGGKAPRKQLATKAA-GK-biotin (mutant enzyme S357Y, at pH 9.0 and 23°C); 5.583 s-1 for S-adenosyl-L-methionine (mutant enzyme S357Y, at pH 9.0 and 23°C); 5.833 s-1 for ARTKQTARKSTGGKAPRKQLATKAA-GK-biotin (mutant enzyme S289N/S312W/S357Y, at pH 9.0 and 23°C); 6 s-1 for ART(Kme1)QTARKSTGGKAPRKQLATKAA-GK-biotin (mutant enzyme S357Y, at pH 9.0 and 23°C); 6.444 s-1 for ART(Kme2)QTARKSTGGKAPRKQLATKAA-GK-biotin (mutant enzyme S357Y, at pH 9.0 and 23°C); 7.5 s-1 for ART(Kme1)QTARKSTGGKAPRKQLATKAA-GK-biotin (mutant enzyme S289N/S312W/S357Y, at pH 9.0 and 23°C)
Variants: S289N (the PRDM7 mutant loses the dimethylated substrate specificity and instead gains the ability to methylate H3K36 similar to, but less efficiently than its evolutionary predecessor PRDM9); S289N/S312W/S357Y (the PRDM7 mutant regains the substrate specificities and catalytic activities similar to its evolutionary predecessor PRDM9, including the ability to efficiently methylate histone H3 lysine 36); S312W (the PRDM7 mutant loses the dimethylated substrate specificity and instead gains the ability to methylate H3K36 similar to, but less efficiently than its evolutionary predecessor PRDM9); S357Y (the PRDM7 mutant regains the substrate specificities and catalytic activities similar to its evolutionary predecessor PRDM9, including the ability to efficiently methylate histone H3 lysine 36)
Cloning: expressed in Escherichia coli BL21(DE3) cells
Purification: Ni-NTA column chromatography and Superdex S200 gel filtration

Soares, L.M.; He, P.C.; Chun, Y.; Suh, H.; Kim, T.; Buratowski, S. Determinants of histone H3K4 methylation patterns (2017), Mol. Cell, 68, 773-785.e6 .
Organisms: Saccharomyces cerevisiae
Natural substrates and products: 3 S-adenosyl-L-methionine + a [histone H3]-L-lysine4 -> 3 S-adenosyl-L-homocysteine + a [histone H3]-N6,N6,N6-trimethyl-L-lysine4 (overall reaction)
Substrates and products: fusing the enzyme to RNA polymerase II results in extended histone H3 lysine 4 methylation throughout the gene

Dhar, S.S.; Zhao, D.; Lin, T.; Gu, B.; Pal, K.; Wu, S.J.; Alam, H.; Lv, J.; Yun, K.; Gopalakrishnan, V.; Flores, E.R.; Northcott, P.A.; Rajaram, V.; Li, W.; Shilatifard, A.; Sillitoe, R.V.; Chen, K.; Lee, M.G. MLL4 is required to maintain broad H3K4me3 peaks and super-enhancers at tumor suppressor genes (2018), Mol. Cell, 70, 825-841.e6 .
Organisms: Mus musculus
Natural substrates and products: 3 S-adenosyl-L-methionine + a [histone H3]-L-lysine4 -> 3 S-adenosyl-L-homocysteine + a [histone H3]-N6,N6,N6-trimethyl-L-lysine4 (overall reaction); S-adenosyl-L-methionine + a [histone H3]-L-lysine4 -> S-adenosyl-L-homocysteine + a [histone H3]-N6-methyl-L-lysine4; S-adenosyl-L-methionine + a [histone H3]-N6,N6-dimethyl-L-lysine4 -> S-adenosyl-L-homocysteine + a [histone H3]-N6,N6,N6-trimethyl-L-lysine4; S-adenosyl-L-methionine + a [histone H3]-N6-methyl-L-lysine4 -> S-adenosyl-L-homocysteine + a [histone H3]-N6,N6-dimethyl-L-lysine4
Function: malfunction (enzyme knockout spontaneously induces medulloblastoma. Enzyme loss upregulates oncogenic Ras and Notch pathways while downregulating neuronal gene expression programs. Enzyme loss downregulates tumor suppressor genes (e.g., Dnmt3a and Bcl6). Enzyme loss increases cell proliferation in the cerebellum but negatively impacts cerebellar neurons); metabolism (the enzyme indirectly downregulates Ras activators by enhancing DNMT3A-mediated DNA methylation. The enzyme indirectly antagonizes Notch pathway components (e.g., Hes1 and Jag1) by upregulating SIRT1/BCL6-mediated H4K16 deacetylation)
Source tissue: brain

Han, S.; Schroeder, E.A.; Silva-Garcia, C.G.; Hebestreit, K.; Mair, W.B.; Brunet, A. Mono-unsaturated fatty acids link H3K4me3 modifiers to C. elegans lifespan (2017), Nature, 544, 185-190 .
Organisms: Caenorhabditis elegans
Natural substrates and products: 3 S-adenosyl-L-methionine + a [histone H3]-L-lysine4 -> 3 S-adenosyl-L-homocysteine + a [histone H3]-N6,N6,N6-trimethyl-L-lysine4 (overall reaction)
Function: malfunction (an enzyme deficiency promotes fat accumulation in worms with a specific enrichment of mono-unsaturated fatty acids); physiological function (the enzyme regulates lifespan in Caenorhabditis elegans)

Enzyme: EC 2.1.1.354: [histone H3]-lysine4 N-trimethyltransferase.
Synonyms: ALR, Arabidopsis homolog of trithorax-1, Ash1L, Ash2L, ASHH1/SDG26, ASHH2, ATX1, COMPASS, COMPASS chromatin complex, COMPASS histone methyltransferase, DOT1L, Dpy-30, dSet1, EC 2.1.1.43, H3K4 HMT, H3K4 HMTase, H3K4 methyltransferase, H3K4 trimethyltransferase, H3K4-specific methyltransferase, H3K4me3 methyltransferase, H3K4MT, histone 3 lysine 4 methyltransferase, histone 3 lysine 4 trimethyltransferase, histone H3 lysine 4 methyltransferase, histone H3 lysine 4 methyltransferase activity, histone H3 lysine 4 trimethyltransferase, histone H3 methyltransferase, histone H3, lysine 4 methyltransferase, histone H3-lysine-4 methyltransferase, histone H3K4 methyltransferase, histone H3K4 methyltransferase complex, histone H3K4-methyltransferase, histone lysine methyltransferase, histone methyltransferase complex, HMT, HMTase, Hst1, hybrid sterility protein 1, KMT2A, KMT2B, KMT2C, KMT2D, KMT2E, KMT2F, KMT2G, KMT2H, KMT3C, KMT3E, mixed lineage leukemia protein, MLL, MLL1, MLL2, MLL3, MLL3/MLL4, MLL4, MLL5, PA1, PR domain-containing protein 7, PRDM7, Prdm9, RbBP5, SDG701, SET domain group 26, SET1, set1 histone H3-Lys4 methyltransferase complex, SET1C, Set1p, Setd1A, Setd1B, SetD7, SMYD1, Smyd2, Smyd3
BRENDA pathways: carnitine metabolism
KEGG pathways: Lysine degradation
Yeates 2002, Protein: SET9, also called SET7
Lee 2005, Protein: SETD1A (O15047) [Homo sapiens]
Lee 2005, Names used: set1 histone H3-Lys4 methyltransferase complex [Mus musculus, Homo sapiens]
Raman 2006, Protein: wild-type strain ATCC MYA-2089 and mutant strain ATCC MYA-1924 [Saccharomyces cerevisiae]
Raman 2006, Names used: histone 3 lysine 4 methyltransferase [Saccharomyces cerevisiae, Candida albicans]; HMT [Saccharomyces cerevisiae, Candida albicans]; Set1p [Saccharomyces cerevisiae, Candida albicans]
Kim 2009a, Names used: SET1
Wu 2008, Names used: DOT1L [Homo sapiens]; histone H3 methyltransferase [Drosophila melanogaster, Homo sapiens]; mixed lineage leukemia protein [Drosophila melanogaster]; MLL [Drosophila melanogaster]
Butler 2008, Names used: histone H3K4 methyltransferase complex; Setd1A; Setd1B
Halbach 2009, Names used: COMPASS histone methyltransferase; H3K4 HMTase; histone methyltransferase complex; SET1C
Xu 2009, Names used: Ash2L (a subunit of histone H3 lysine 4 methyltransferase complexes); Dpy-30 (a subunit of histone H3 lysine 4 methyltransferase complexes); H3K4 methyltransferase; H3K4MT; histone H3 lysine 4 methyltransferase; RbBP5 (a subunit of histone H3 lysine 4 methyltransferase complexes)
Kim 2009b, Names used: H3K4 methyltransferase; histone H3 lysine 4 methyltransferase activity; MLL3 (part of the activating signal cointegrator-2 complex); MLL4 (part of the activating signal cointegrator-2 complex)
Lee 2009, Names used: histone H3-lysine-4 methyltransferase; MLL3 (part of the activating signal cointegrator-2 complex); MLL4 (part of the activating signal cointegrator-2 complex)
Mihola 2009, Protein: Prdm9 (C4MLH8)
Mihola 2009, Names used: H3K4 trimethyltransferase; histone H3 lysine 4 trimethyltransferase; Hst1; hybrid sterility protein 1; Prdm9; Prdm9 (the Prdm9 gene is also known as Meisetz)
Ardehali 2011, Names used: H3K4 methyltransferase; histone H3 lysine 4 trimethyltransferase; SET1
Hallson 2012, Names used: dSet1; H3K4 HMT; H3K4 methyltransferase
Mersman 2012, Names used: COMPASS (the yeast H3K4 methyltransferase complex, Set1 complex or complex of proteins associated with Set1 (COMPASS), consists of Set1 and conserved Set1-associated proteins: Swd1, Swd2, Swd3, Spp1, Bre2, Sdc1, and Shg1); H3K4 methyltransferase; histone H3 lysine 4 methyltransferase; SET1
Valencia-Morales 2012, Protein: ecotype Col-0
Valencia-Morales 2012, Names used: Arabidopsis homolog of trithorax-1; ASHH1/SDG26; ASHH2; ATX1; histone lysine methyltransferase; HMTase; SET domain group 26 (also known as Absent, Small, or Homeotic discs 1 homolog 1)
Cho 2012, Names used: H3K4 methyltransferase; histone H3K4 methyltransferase; MLL3 (mixed-lineage leukemia 3, also known as KMT2C); MLL3/MLL4 (a histone H3K4 methyltransferase complex); MLL4 (mixed-lineage leukemia 4, also known as ALR, MLL2, or KMT2D); PA1 (subunit of the MLL3/MLL4 complex)
Raduwan 2013, Names used: SET1
Kim 2015, Protein: setd7 (Q6DHG0)
Kim 2015, Names used: SetD7; Smyd3
Ortega-Molina 2015, Protein: Kmt2d (Q6PDK2)
Ortega-Molina 2015, Names used: KMT2D
Yang 2017, Names used: H3K4 methyltransferase; histone H3, lysine 4 methyltransferase; KMT2A; KMT2B; KMT2C; KMT2D; KMT2F; KMT2G; MLL1; MLL2; MLL3; MLL4; Setd1A; Setd1B
Schibler 2016, Names used: SET1 [Saccharomyces cerevisiae]
Blazer 2016, Protein: PRDM7 (Q9NQW5)
Blazer 2016, Names used: histone 3 lysine 4 trimethyltransferase; PR domain-containing protein 7; PRDM7
Soares 2017, Names used: COMPASS; SET1 (catalytic subunit of COMPASS)
Dhar 2018, Protein: Kmt2d (Q6PDK2)
Dhar 2018, Names used: ALR; H3K4 methyltransferase; KMT2D; MLL2; MLL4
Han 2017, Names used: COMPASS chromatin complex; H3K4me3 methyltransferase